bisindolylmaleimide
Rattus norvegicus, Comparative Toxicogenomics Database, MeSH C088060

Bisindolylmaleimide results in decreased activity of protein:
- Prkcd, Prkce (PMID 18375950)

Interactions in context:
- bisindolylmaleimide inhibits the reaction [Norepinephrine results in increased expression of FOS mRNA] (PMID 19225867)
- bisindolylmaleimide inhibits the reaction [cobaltous chloride results in increased phosphorylation of GAP43 protein] (PMID 18375950)
- bisindolylmaleimide inhibits the reaction [Norepinephrine results in increased expression of JUN mRNA] (PMID 19225867)
- bisindolylmaleimide inhibits the reaction [Norepinephrine results in increased phosphorylation of JUN protein] (PMID 19225867)
- bisindolylmaleimide inhibits the reaction [cobaltous chloride results in increased phosphorylation of and results in increased activity of MAPK1 protein] (PMID 18375950)
- bisindolylmaleimide inhibits the reaction [Phenylephrine results in increased phosphorylation of MAPK1 protein] (PMID 14975926)
- bisindolylmaleimide inhibits the reaction [cobaltous chloride results in increased phosphorylation of and results in increased activity of MAPK3 protein] (PMID 18375950)
- bisindolylmaleimide inhibits the reaction [Phenylephrine results in increased phosphorylation of MAPK3 protein] (PMID 14975926)
- bisindolylmaleimide inhibits the reaction [MBF1 protein results in increased secretion of NPPA protein] (PMID 12729799)
- bisindolylmaleimide affects the reaction [[Pilocarpine co-treated with Lithium Chloride] affects the expression of PARP1 protein] (PMID 31396050)
- bisindolylmaleimide affects the reaction [[Pilocarpine co-treated with Lithium Chloride] results in increased phosphorylation of RELA protein] (PMID 31396050)
- bisindolylmaleimide inhibits the reaction [1,4-bis(2-(3,5-dichloropyridyloxy))benzene inhibits the reaction [SLC19A1 protein results in increased uptake of Methotrexate]] (PMID 17482559)
- bisindolylmaleimide inhibits the reaction [Phenobarbital inhibits the reaction [SLC19A1 protein results in increased uptake of Methotrexate]] (PMID 17482559)
- bisindolylmaleimide inhibits the reaction [Tetradecanoylphorbol Acetate inhibits the reaction [SLC19A1 protein results in increased uptake of Methotrexate]] (PMID 17482559)
- bisindolylmaleimide inhibits the reaction [anandamide results in increased activity of TRPV1 protein] (PMID 11140687)
- bisindolylmaleimide inhibits the reaction [Tetradecanoylphorbol Acetate results in increased activity of TRPV1 protein] (PMID 11140687)

Effects on cell and tissue processes:
- bisindolylmaleimide inhibits the reaction [[Pilocarpine co-treated with Lithium Chloride] results in increased protein poly-ADP-ribosylation], in CA1 Region, Hippocampal, Astrocytes (PMID 31396050)
